DPM1: pathway-derived functional interactions
Reactome functional interaction network. Organism: Homo sapiens.

DPM1 is functionally linked, without direction, to [same complex] DPM2, DPM3.